RHEA:57692: 2 cob(II)inamide-[corrinoid adenosyltransferase] + reduced [electron-transfer flavoprotein] = 2 cob(I)inamide-[corrinoid adenosyltransferase] + oxidized [electron-transfer flavoprotein] + 3 H(+)

Participants:
- 2 x cob(II)inamide-[corrinoid adenosyltransferase]: GENERIC:14966; reactive part an L-alpha amino acid residue (CHEBI:83228); reactive part cob(II)inamide (CHEBI:141013)
- reduced [electron-transfer flavoprotein]: GENERIC:10686; reactive part FADH2 (CHEBI:58307)
- 2 x cob(I)inamide-[corrinoid adenosyltransferase]: GENERIC:16964; reactive part cob(I)inamide (CHEBI:28956); reactive part an L-alpha amino acid residue (CHEBI:83228)
- oxidized [electron-transfer flavoprotein]: GENERIC:10685; reactive part FAD (CHEBI:57692)
- 3 x H(+) [hydron]: CHEBI:15378; formula H, charge 1; SMILES [H+]
Reaction SMILES (left to right): *N[C@@H](*)C(*)=O.[H][C@@]12[C@H](CC(N)=O)[C@@](C)(CCC(=O)NC[C@@H](C)O)/C3=C(\C)C4=[N+]5/C(=C\C6=[N+]7/C(=C(C)\C8=[N+](\[C@]1(C)[C@@](C)(CC(N)=O)[C@@H]8CCC(N)=O)[Co-2]57N32)[C@@](C)(CC(N)=O)[C@@H]6CCC(N)=O)C(C)(C)[C@@H]4CCC(N)=O.*N[C@@H](*)C(*)=O.[H][C@@]12[C@H](CC(N)=O)[C@@](C)(CCC(=O)NC[C@@H](C)O)/C3=C(\C)C4=[N+]5/C(=C\C6=[N+]7/C(=C(C)\C8=[N+](\[C@]1(C)[C@@](C)(CC(N)=O)[C@@H]8CCC(N)=O)[Co-2]57N32)[C@@](C)(CC(N)=O)[C@@H]6CCC(N)=O)C(C)(C)[C@@H]4CCC(N)=O.CC1=CC2=C(C=C1C)N(C[C@H](O)[C@H](O)[C@H](O)COP(=O)([O-])OP(=O)([O-])OC[C@H]1O[C@@H](N3C=NC4=C3N=CN=C4N)[C@H](O)[C@@H]1O)C1=C(N2)C(=O)NC(=O)N1>>[H][C@@]12[C@H](CC(N)=O)[C@@](C)(CCC(=O)NC[C@@H](C)O)/C3=C(\C)C4=[N+]5/C(=C\C6=[N+]7/C(=C(C)\C8=[N+](\[C@]1(C)[C@@](C)(CC(N)=O)[C@@H]8CCC(N)=O)[Co-3]57N32)[C@@](C)(CC(N)=O)[C@@H]6CCC(N)=O)C(C)(C)[C@@H]4CCC(N)=O.*N[C@@H](*)C(*)=O.[H][C@@]12[C@H](CC(N)=O)[C@@](C)(CCC(=O)NC[C@@H](C)O)/C3=C(\C)C4=[N+]5/C(=C\C6=[N+]7/C(=C(C)\C8=[N+](\[C@]1(C)[C@@](C)(CC(N)=O)[C@@H]8CCC(N)=O)[Co-3]57N32)[C@@](C)(CC(N)=O)[C@@H]6CCC(N)=O)C(C)(C)[C@@H]4CCC(N)=O.*N[C@@H](*)C(*)=O.CC1=CC2=C(C=C1C)N(C[C@H](O)[C@H](O)[C@H](O)COP(=O)([O-])OP(=O)([O-])OC[C@H]1O[C@@H](N3C=NC4=C3N=CN=C4N)[C@H](O)[C@@H]1O)C1=NC(=O)[N-]C(=O)C1=N2.[H+].[H+].[H+]
Status: approved, chemically balanced.
Comment: This reaction can occur spontaneously. RHEA:57692 part-of RHEA:14725 RHEA:57692 part of RHEA:66824

Literature: PMID:5946606, PMID:19933577, PMID:11148030, PMID:7860601, PMID:10894741, PMID:11408479
